brilliant black 1
Homo sapiens, Comparative Toxicogenomics Database, MeSH C000298

Effects on cell and tissue processes:
- brilliant black 1 results in decreased viral entry into host cell, in Muscles, Cell Line, Tumor (PMID 31167919)
- [brilliant black 1 results in increased viral process] which results in decreased viral entry into host cell, in Muscles, Cell Line, Tumor (PMID 31167919)
- brilliant black 1 results in decreased viral process, in Muscles, Cell Line, Tumor (PMID 31167919)
- [brilliant black 1 results in increased viral process] which results in decreased virion attachment to host cell, in Muscles, Cell Line, Tumor (PMID 31167919)
- brilliant black 1 results in decreased virion attachment to host cell, in Muscles, Cell Line, Tumor (PMID 31167919)
